EC 6.3.5.10: adenosylcobyric acid synthase (glutamine-hydrolysing) (BRENDA)
Reaction: 4 ATP + adenosylcobyrinic acid a,c-diamide + 4 L-glutamine + 4 H2O = 4 ADP + 4 phosphate + adenosylcobyric acid + 4 L-glutamate
Class: Ligases > Forming carbon-nitrogen bonds > Carbon-nitrogen ligases with glutamine as amido-N-donor
Synonyms: 5'-deoxy-5'-adenosylcobyrinic-acid-a,c-diamide:L-glutamine amido-ligase, Ado-cobyric acid synthase (glutamine hydrolyzing), CbiP, cobalamin biosynthesis aminotransferase, CobQ, cobyric acid synthase, cobyric acid synthetase, More
BRENDA pathways: vitamin B12 metabolism
KEGG pathways: Porphyrin metabolism
MetaCyc pathways: adenosylcobinamide-GDP biosynthesis from cobyrinate a,c-diamide

Protein in Pseudomonas denitrificans (nom. rej.): cobQ (P29932) [Crouzet 1991]; studied in [Warren 2002, Blanche F.; Maton 1992, Galperin 2000]; recombinant strain SC510 Rifr(pXL617) [Blanche 1991]
Reaction and mechanism in Pseudomonas denitrificans (nom. rej.): 4 ATP + adenosylcobyrinic acid a,c-diamide + 4 L-glutamine + 4 H2O = 4 ADP + 4 phosphate + adenosylcobyric acid + 4 L-glutamate (catalytic mechanism) [Galperin 2000]
Natural substrates and products in Pseudomonas denitrificans (nom. rej.): ATP + adenosylcobyrinic acid a,c-diamide + L-glutamine + H2O -> ADP + phosphate + adenosylcobyric acid + L-glutamate (cobalamin biosynthetic pathway, involved in coenzyme B12 synthesis) [Crouzet 1991]; ATP + adenosylcobyrinic acid a,c-diamide + L-glutamine + H2O -> ADP + phosphate + adenosylcobyric acid + L-glutamate (CobQ is involved in the biosynthesis of adenosylcobalamin, i.e. vitamin B12, aerobic pathway) [Warren 2002]; ATP + adenosylcobyrinic acid a,c-diamide + L-glutamine + H2O -> ADP + phosphate + adenosylcobyric acid + L-glutamate [Blanche F.; Maton 1992]; ATP + adenosylcobyrinic acid a,c-diamide + L-glutamine + H2O -> ADP + phosphate + adenosylcobyric acid + L-glutamate (biosynthesis of vitamin B12, cobalamin biosynthetic pathway) [Blanche 1991]; ATP + adenosylcobyrinic acid a,c-diamide + L-glutamine + H2O -> ADP + phosphate + adenosylcobyric acid + L-glutamate (involved in cobalamin biosynthesis) [Galperin 2000]
Substrates and products in Pseudomonas denitrificans (nom. rej.): ATP + adenosylcobyrinic acid a,c-diamide + L-glutamine + H2O -> ADP + phosphate + adenosylcobyric acid + L-glutamate (CobQ catalyzes amidations at positions b, d, e and g) [Crouzet 1991]; ATP + adenosylcobyrinic acid a,c-diamide + L-glutamine + H2O -> ADP + phosphate + adenosylcobyric acid + L-glutamate (CobQ amidates the side chains b, d, e, and g generating adenosylcobyric acid, requires glutamine as the amide donor) [Warren 2002]; adenosylcobyrinic acid a,c-diamide + ATP + L-glutamine + H2O -> adenosylcobyric acid + ADP + phosphate + L-glutamate [Blanche 1991]; ATP + adenosylcobyrinic acid a,c-diamide + ammonia + H2O -> ADP + phosphate + adenosylcobyric acid + ? (ammonia can replace L-glutamine as amide group donor, but L-glutamine is preferred) [Blanche 1991]; ATP + adenosylcobyrinic acid a,c-diamide + L-glutamine + H2O -> ADP + phosphate + adenosylcobyric acid + L-glutamate (enzyme catalyzes the stepwise amidation of carboxyl groups b, d, e, and g of cobyrinic acid a,c-diamide, four-step amidation sequence from cobyrinic acid a,c-diamide to cobyric acid via the formation of corbyrinic acid triamide, tetraamide, and pentaamide intermediates, the amidations are carried out in a specific order, enzyme is specific to coenzyme forms of substrates, no amidation of the carboxyl group at position f, L-glutamine is the preferred amide group donor) [Blanche 1991]; ATP + adenosylcobyrinic acid pentaamide + L-glutamine + H2O -> ADP + phosphate + adenosylcobyric acid + L-glutamate [Blanche 1991]; ATP + adenosylcobyrinic acid tetraamide + L-glutamine + H2O -> ADP + phosphate + adenosylcobyric acid + L-glutamate (two-step amidation) [Blanche 1991]; ATP + adenosylcobyrinic acid triamide + L-glutamine + H2O -> ADP + phosphate + adenosylcobyric acid + L-glutamate (three-step amidation) [Blanche 1991]; cobinic acid a,c-diamide + ATP + L-glutamine + H2O -> cobinamide + ADP + phosphate + L-glutamate [Blanche 1991]; no amidation of adenosylcobyric acid, hydrogenobyrinic acid a,c-diamide, monocyano or diaqua form of cobyrinic acid a,c-diamide [Blanche 1991]; ATP + adenosylcobyrinic acid a,c-diamide + L-glutamine + H2O -> ADP + phosphate + adenosylcobyric acid + L-glutamate (CobQ contains an unusual Triad family, class I, glutamine amidotransferase domain with conserved Cys and His residues, but lacking the Glu residue of the catalytic triad, domain organization, model of substrate binding, catalytic mechanism, CobQ catalyzes amidation of the carboxyls b, d, e, and g in a strict order, one ATP molecule and one glutamine molecule are consumed for each amidation reaction) [Galperin 2000]
Cofactors in Pseudomonas denitrificans (nom. rej.): ATP (requirement) [Warren 2002]; ATP (ATP-dependent) [Blanche 1991, Galperin 2000]
Metals and ions in Pseudomonas denitrificans (nom. rej.): Mg2+ (Mg2+-dependent) [Blanche 1991]; Mg2+ (bound) [Galperin 2000]
KM in Pseudomonas denitrificans (nom. rej.): 0.00104 mM for adenosylcobyrinic acid a,c-diamide (pH 7.5) [Blanche 1991]; 0.00121 mM for adenosylcobyrinic acid tetraamide (pH 7.5) [Blanche 1991]; 0.00122 mM for adenosylcobyrinic acid triamide (pH 7.5) [Blanche 1991]; 0.00125 mM for adenosylcobyrinic acid pentaamide (pH 7.5) [Blanche 1991]; 0.011 mM for ATP (pH 7.5, adenosylcobyrinic acid a,c-diamide as substrate) [Blanche 1991]; 0.033 mM for L-glutamine (pH 7.5, adenosylcobyrinic acid triamide as substrate) [Blanche 1991]; 0.035 mM for ATP (pH 7.5, adenosylcobyrinic acid triamide as substrate) [Blanche 1991]; 0.045 mM for L-glutamine (pH 7.5, adenosylcobyrinic acid a,c-diamide as substrate) [Blanche 1991]; 0.049 mM for L-glutamine (pH 7.5, adenosylcobyrinic acid pentaamide as substrate) [Blanche 1991]; 0.064 mM for L-glutamine (pH 7.5, adenosylcobyrinic acid tetraamide as substrate) [Blanche 1991]; 0.088 mM for ATP (pH 7.5, adenosylcobyrinic acid pentaamide as substrate) [Blanche 1991]; 0.12 mM for ATP (pH 7.5, adenosylcobyrinic acid tetraamide as substrate) [Blanche 1991]; 20.4 mM for ammonia (pH 7.5, adenosylcobyrinic acid a,c-diamide as substrate) [Blanche 1991]
Specific activity in Pseudomonas denitrificans (nom. rej.): 0.083 µmol/min/mg (pH 7.5, adenosylcobyrinic acid a,c-diamide as substrate) [Blanche 1991]
Subunits in Pseudomonas denitrificans (nom. rej.): homodimer (2 * 51982, CobQ sequence calculation, 2 * 57000) [Crouzet 1991]; homodimer (2 * 57000) [Warren 2002]; dimer (2 * 57000, SDS-PAGE) [Blanche 1991]; homodimer (2 * 57000, SDS-PAGE) [Blanche 1991]; dimer (2 * 57000) [Galperin 2000]
Molecular weight in Pseudomonas denitrificans (nom. rej.): 51982 Da (2 * 51982, CobQ sequence calculation, 2 * 57000) [Crouzet 1991]; 57000 Da (2 * 51982, CobQ sequence calculation, 2 * 57000) [Crouzet 1991]; 57000 Da (2 * 57000) [Warren 2002, Galperin 2000]; 52000 Da (predicted from DNA sequence of the cobQ gene) [Blanche 1991]; 57000 Da (2 * 57000, SDS-PAGE) [Blanche 1991]; 97300 Da (gel filtration) [Blanche 1991]
pH optimum in Pseudomonas denitrificans (nom. rej.): 7.5 (broad pH-optimum around) [Blanche 1991]; 7.5 [Galperin 2000]
pI in Pseudomonas denitrificans (nom. rej.): 6 (isoelectric focusing) [Blanche 1991]
Stability in Pseudomonas denitrificans (nom. rej.): 20% w/v and 1 mM dithiothreitol are necessary to stabilize enzyme during purification [Blanche 1991]
Storage in Pseudomonas denitrificans (nom. rej.): -20°C or 0°C, purified enzyme, 0.1 M Tris hydrochloride, pH 7.5, 48 h, 100% loss of activity [Blanche 1991]; -20°C, purified enzyme, 50 mM Tris hydrochloride, pH 7.5, 0.1 M sodium chloride, 1 mM dithiothreitol, 20% glycerol, several weeks, stable [Blanche 1991]
Oxidation stability in Pseudomonas denitrificans (nom. rej.): sensitive to oxidation [Blanche 1991]
Cloning in Pseudomonas denitrificans (nom. rej.): cobQ gene, sequencing, genomic organization [Crouzet 1991]; cobQ gene [Blanche 1991]
Purification in Pseudomonas denitrificans (nom. rej.): 45fold [Blanche 1991]
Names used in Pseudomonas denitrificans (nom. rej.): CobQ [Warren 2002, Blanche 1991]; CobQ is a member of the dethiobiotin synthetase superfamily [Galperin 2000]

Protein in Salmonella enterica subsp. enterica serovar Typhimurium: studied in [Williams 2007]
Substrates and products in Salmonella enterica subsp. enterica serovar Typhimurium: ATP + adenosylcobyrinic acid diamide + L-glutamine + H2O -> ADP + phosphate + adenosylcobyric acid + L-glutamate (four carboxylates attached to the corrinoid ring are amidated in a dissociative fashion. The four carboxylates are amidated in a sequence beginning with carboxylate e and followed in turn by carboxylates d, b, and g) [Williams 2007]; ATP + adenosylcobyrinic acid pentaamide + L-glutamine + H2O -> ADP + phosphate + adenosylcobyric acid + L-glutamate (four carboxylates attached to the corrinoid ring are amidated in a dissociative fashion. The four carboxylates are amidated in a sequence beginning with carboxylate e and followed in turn by carboxylates d, b, and g) [Williams 2007]; ATP + adenosylcobyrinic acid tetraamide + L-glutamine + H2O -> ADP + phosphate + adenosylcobyric acid + L-glutamate (four carboxylates attached to the corrinoid ring are amidated in a dissociative fashion. The four carboxylates are amidated in a sequence beginning with carboxylate e and followed in turn by carboxylates d, b, and g) [Williams 2007]; ATP + adenosylcobyrinic acid triamide + L-glutamine + H2O -> ADP + phosphate + adenosylcobyric acid + L-glutamate (four carboxylates attached to the corrinoid ring are amidated in a dissociative fashion. The four carboxylates are amidated in a sequence beginning with carboxylate e and followed in turn by carboxylates d, b, and g) [Williams 2007]
Inhibitors (-) in Salmonella enterica subsp. enterica serovar Typhimurium: cobyric acid [Williams 2007]
Ki in Salmonella enterica subsp. enterica serovar Typhimurium: 0.0059 mM for cobyric acid [Williams 2007]
KM in Salmonella enterica subsp. enterica serovar Typhimurium: 0.0007 mM for adenosylcobyrinic acid pentaamide (30°C, pH 7.5) [Williams 2007]; 0.0008 mM for adenosylcobyrinic acid tetraamide (30°C, pH 7.5) [Williams 2007]; 0.001 mM for adenosylcobyrinic acid triamide (30°C, pH 7.5) [Williams 2007]; 0.0027 mM for adenosylcobyrinic acid diamide (30°C, pH 7.5) [Williams 2007]
kcat in Salmonella enterica subsp. enterica serovar Typhimurium: 2.4 s-1 for adenosylcobyrinic acid triamide (30°C, pH 7.5) [Williams 2007]; 3.6 s-1 for adenosylcobyrinic acid tetraamide (30°C, pH 7.5) [Williams 2007]; 3.6 s-1 for adenosylcobyrinic acid diamide (30°C, pH 7.5) [Williams 2007]; 8.4 s-1 for adenosylcobyrinic acid pentaamide (30°C, pH 7.5) [Williams 2007]
Names used in Salmonella enterica subsp. enterica serovar Typhimurium: CbiP [Williams 2007]; cobyric acid synthetase [Williams 2007]

Protein in Salmonella enterica: serovar typhimurium [Warren 2002]; studied in [Woodson 2003]
Natural substrates and products in Salmonella enterica: ATP + adenosylcobyrinic acid a,c-diamide + L-glutamine + H2O -> ADP + phosphate + adenosylcobyric acid + L-glutamate (CbiP is involved in the biosynthesis of adenosylcobalamin, i.e. vitamin B12, anaerobic pathway) [Warren 2002]; ATP + adenosylcobyrinic acid a,c-diamide + L-glutamine + H2O -> ADP + phosphate + adenosylcobyric acid + L-glutamate (involved in the de novo cobinamide biosynthesis pathway) [Woodson 2003]
Substrates and products in Salmonella enterica: ATP + adenosylcobyrinic acid a,c-diamide + L-glutamine + H2O -> ADP + phosphate + adenosylcobyric acid + L-glutamate (CbiP catalyzes b, d, e, and g amidation) [Warren 2002]; ATP + adenosylcobyrinic acid a,c-diamide + L-glutamine + H2O -> ADP + phosphate + adenosylcobyric acid + L-glutamate [Woodson 2003]
Variants in Salmonella enterica: cbiP mutants, nutritional studies [Woodson 2003]
Cloning in Salmonella enterica: cbiP gene [Woodson 2003]
Names used in Salmonella enterica: CbiP [Warren 2002, Woodson 2003]

Protein in Escherichia coli: studied in [Galperin 2000]
Natural substrates and products in Escherichia coli: adenosylcobyrinic acid a,c-diamide + ATP + L-glutamine + H2O -> adenosylcobyric acid + ADP + phosphate + L-glutamate (vitamin B12 biosynthesis) [Galperin 2000]
Substrates and products in Escherichia coli: adenosylcobyrinic acid a,c-diamide + ATP + L-glutamine + H2O -> adenosylcobyric acid + ADP + phosphate + L-glutamate [Galperin 2000]
Subunits in Escherichia coli: dimer (2 * 57000) [Galperin 2000]
Molecular weight in Escherichia coli: 57000 Da (2 * 57000) [Galperin 2000]
pH optimum in Escherichia coli: 7.5 [Galperin 2000]
Names used in Escherichia coli: cobalamin biosynthesis aminotransferase [Galperin 2000]; CobQ [Galperin 2000]; cobyric acid synthase [Galperin 2000]

Protein in Halobacterium sp.: strains NRC-1 and MPK414 [Woodson 2003]
Natural substrates and products in Halobacterium sp.: ATP + adenosylcobyrinic acid a,c-diamide + L-glutamine + H2O -> ADP + phosphate + adenosylcobyric acid + L-glutamate (cobinamide biosynthesis) [Woodson 2003]
Substrates and products in Halobacterium sp.: ATP + adenosylcobyrinic acid a,c-diamide + L-glutamine + H2O -> ADP + phosphate + adenosylcobyric acid + L-glutamate [Woodson 2003]
Variants in Halobacterium sp.: mutant strain JE6738 with in-frame deletion of cbiP, deficient in cobinamide biosynthesis, auxotrophic for adenosylcorbyric acid [Woodson 2003]
Cloning in Halobacterium sp.: cbiP gene [Woodson 2003]
Names used in Halobacterium sp.: CbiP [Woodson 2003]

Natural substrates and products in Pseudomonas denitrificans (nom. rej.) SC510 RifT: ATP + adenosylcobyrinic acid a,c-diamide + L-glutamine + H2O -> ADP + phosphate + adenosylcobyric acid + L-glutamate (biosynthesis of vitamin B12, cobalamin biosynthetic pathway) [Blanche 1991]
Substrates and products in Pseudomonas denitrificans (nom. rej.) SC510 RifT: adenosylcobyrinic acid a,c-diamide + ATP + L-glutamine + H2O -> adenosylcobyric acid + ADP + phosphate + L-glutamate [Blanche 1991]; ATP + adenosylcobyrinic acid a,c-diamide + L-glutamine + H2O -> ADP + phosphate + adenosylcobyric acid + L-glutamate (enzyme catalyzes the stepwise amidation of carboxyl groups b, d, e, and g of cobyrinic acid a,c-diamide, four-step amidation sequence from cobyrinic acid a,c-diamide to cobyric acid via the formation of corbyrinic acid triamide, tetraamide, and pentaamide intermediates, the amidations are carried out in a specific order, enzyme is specific to coenzyme forms of substrates, no amidation of the carboxyl group at position f, L-glutamine is the preferred amide group donor) [Blanche 1991]; cobinic acid a,c-diamide + ATP + L-glutamine + H2O -> cobinamide + ADP + phosphate + L-glutamate [Blanche 1991]; no amidation of adenosylcobyric acid, hydrogenobyrinic acid a,c-diamide, monocyano or diaqua form of cobyrinic acid a,c-diamide [Blanche 1991]

Protein in Pseudomonas denitrificans (nom. rej.) SC510 Rifr(pXL617): cobQ (P29932) [Crouzet 1991]
Natural substrates and products in Pseudomonas denitrificans (nom. rej.) SC510 Rifr(pXL617): ATP + adenosylcobyrinic acid a,c-diamide + L-glutamine + H2O -> ADP + phosphate + adenosylcobyric acid + L-glutamate (cobalamin biosynthetic pathway, involved in coenzyme B12 synthesis) [Crouzet 1991]
Substrates and products in Pseudomonas denitrificans (nom. rej.) SC510 Rifr(pXL617): ATP + adenosylcobyrinic acid a,c-diamide + L-glutamine + H2O -> ADP + phosphate + adenosylcobyric acid + L-glutamate (CobQ catalyzes amidations at positions b, d, e and g) [Crouzet 1991]

Protein in Salmonella enterica TR6583: studied in [Woodson 2003]
Natural substrates and products in Salmonella enterica TR6583: ATP + adenosylcobyrinic acid a,c-diamide + L-glutamine + H2O -> ADP + phosphate + adenosylcobyric acid + L-glutamate (involved in the de novo cobinamide biosynthesis pathway) [Woodson 2003]
Substrates and products in Salmonella enterica TR6583: ATP + adenosylcobyrinic acid a,c-diamide + L-glutamine + H2O -> ADP + phosphate + adenosylcobyric acid + L-glutamate [Woodson 2003]

Natural substrates and products in Halobacterium sp. NRC-1: ATP + adenosylcobyrinic acid a,c-diamide + L-glutamine + H2O -> ADP + phosphate + adenosylcobyric acid + L-glutamate (cobinamide biosynthesis) [Woodson 2003]
Substrates and products in Halobacterium sp. NRC-1: ATP + adenosylcobyrinic acid a,c-diamide + L-glutamine + H2O -> ADP + phosphate + adenosylcobyric acid + L-glutamate [Woodson 2003]

References:
[Crouzet 1991] Crouzet, J.; Levy-Schil, S.; Cameron, B.; Cauchois, L.; Rigault, S.; Rouyez, M.C.; Blanche, F.; Debussche, L.; Thibaut, D. Nucleotide sequence and genetic analysis of a 13.1-kilobase-pair Pseudomonas denitrificans DNA fragment containing five cob genes and identification of structural genes encoding Cob(I)alamin adenosyltransferase, cobyric acid synthase, and bifunctional cobinamide kinase-cobinamide phosphate guanylyltransferase (1991), J. Bacteriol., 173, 6074-6087.
[Warren 2002] Warren, M.J.; Raux, E.; Schubert, H.L.; Escalante-Semerena, J.C. The biosynthesis of adenosylcobalamin (vitamin B12) (2002), Nat. Prod. Rep., 19, 390-412.
[Blanche F.; Maton 1992] Blanche F.; Maton, L.; Debussche, L.; Thibaut, D. Purification and characterization of cob(II)yrinic acid a,c-diamide reductase from Pseudomonas denitrificans (1992), J. Bacteriol., 174, 7452-7454.
[Blanche 1991] Blanche, F.; Couder, M.; Debussche, L.; Thibaut, D.; Cameron, B.; Cruzet, J. Biosynthesis of vitamin B12: stepwise amidation of carboxyl groups b, d, e, and g of cobyrinic acid a,c-diamide is catalyzed by one enzyme in Pseudomonas denitrificans (1991), J. Bacteriol., 173, 6046-6051.
[Galperin 2000] Galperin, M.Y.; Grishin, N.V. The synthetase domains of cobalamin biosynthesis amidotransferases cobB and cobQ belong to a new family of ATP-dependent amidoligases, related to dethiobiotin synthetase (2000), Proteins, 41, 238-247.
[Woodson 2003] Woodson, J.D.; Zayas, C.L.; Escalante-Semerena, J.C. A new pathway for salvaging the coenzyme B12 precursor cobinamide in archaea requires cobinamide-phosphate synthase (CbiB) enzyme activity (2003), J. Bacteriol., 185, 7193-7201.
[Williams 2007] Williams, L.; Fresquet, V.; Santander, P.J.; Raushel, F.M. The multiple amidation reactions catalyzed by cobyric acid synthetase from Salmonella typhimurium are sequential and dissociative (2007), J. Am. Chem. Soc., 129, 294-295.